BOLL (bol, boule-like (Drosophila))
Signalling relations curated in SPIKE. Organism: Homo sapiens.

Interacts with: DAZ1 (Y2H) [PMID 17145710]